Organism: Ralstonia pickettii (strain 12J)

Sub-pathway: riboflavin from 2-hydroxy-3-oxobutyl phosphate and 5-amino-6-(D-ribitylamino)uracil
Step 1 of 2: 6,7-dimethyl-8-ribityllumazine synthase, gene ribH (Rpic_0661), UniProt B2U7F0, EC 2.5.1.78
  (2S)-2-hydroxy-3-oxobutyl phosphate + 5-amino-6-(D-ribitylamino)uracil = 6,7-dimethyl-8-(1-D-ribityl)lumazine + phosphate + 2 H2O + H(+) [RHEA:26152]
  Evidence for the pathway: by sequence model

Pathway: riboflavin biosynthesis (cofactor biosynthesis) in Ralstonia pickettii (strain 12J).
